Clotrimazole
Bos taurus, Comparative Toxicogenomics Database, MeSH D003022

Clotrimazole results in decreased activity of protein:
- ADCY1 (PMID 30607468)
